microRNA: hsa-miR-642a-3p
Species: Mus musculus
Database: miRTarBase
Content: experimentally tested microRNA to target interactions; genes are those of the organism named

Weak evidence from HITS-CLIP聽, PMID 24038734 (4):
- Pigs (phosphatidylinositol glycan anchor biosynthesis, class S)
- Tgfbr3 (transforming growth factor, beta receptor III)
- Map1b (microtubule-associated protein 1B)
- Map4 (microtubule-associated protein 4)
